Epo-R-PLC-gamma 1-IP(3)R type II-TRPC2 signaling complex
Organism: Mus musculus
Source: CORUM 5.0

Subunits:
1. Epor
2. Itpr2
3. Plcg1
4. Trpc2